An enzyme

Reaction:
* diethyl (2R,3R)-2-methyl-3-hydroxysuccinate + NADP+ = diethyl 2-methyl-3-oxosuccinate + NADPH + H+

Reactions in KEGG:
* Diethyl (2R,3R)-2-methyl-3-hydroxysuccinate + NADP+ <=> Diethyl 2-methyl-3-oxosuccinate + NADPH + H+ (R04387)

Substrates:
* diethyl (2R,3R)-2-methyl-3-hydroxysuccinate; NADP+

Products:
* diethyl 2-methyl-3-oxosuccinate; NADPH; H+

This enzyme is diethyl 2-methyl-3-oxosuccinate reductase.
EC 1.1.1.229
Class: Oxidoreductases > Acting on the CH-OH group of donors > With NAD+ or NADP+ as acceptor
Systematic name: diethyl-(2R,3R)-2-methyl-3-hydroxysuccinate:NADP+ 3-oxidoreductase

Comment:
* Also acts on diethyl (2S,3R)-2-methyl-3-hydroxysuccinate; and on the corresponding dimethyl esters.

History:
* EC 1.1.1.229 created 1990

References:
* Furuichi et al. Purification and properties of an asymmetric reduction of diethyl 2-methyl-3-oxosuccinate in Saccharomyces fermentati. Agric Biol Chem 51:293-299 (1987)
